# Autophagy
Type: phenotype
Organism: Homo sapiens
Identifier: SIGNOR-PH31

Curated causal relations that act on it:
- DCTPP1 (dCTP pyrophosphatase 1) up-regulates Autophagy (phenotype) (indirect).
  Evidence (PMID 29874556; Homo sapiens, prostate cancer cell line): Autophagy Induced by Overexpression of DCTPP1 Promotes Tumor Progression and Predicts Poor Clinical Outcome in Prostate Cancer
- FOXO3 (Forkhead box protein O3) up-regulates the activity of Autophagy (phenotype) (indirect).
  Evidence (PMID 22931788; Homo sapiens, HEK-293 cell; AMPK signaling): Forkhead box O (FOXO) transcriptional protein family members, including FOXO1 and FOXO3, are involved in the modulation of autophagy. However, whether there is redundancy between FOXO1 and FOXO3 in the ability to induce autophagy remains unclear. In this study, we showed that FOXO3 induced a transcription-dependent autophagy, and FOXO1 was required for this process.
- LRRK2 (Leucine-rich repeat serine/threonine-protein kinase 2) up-regulates Autophagy (phenotype) (indirect).
  Evidence (PMID 22012985; Homo sapiens, HEK-293 cell): We report that LRRK2 activates a calcium-dependent protein kinase kinase-² (CaMKK-²)/adenosine monophosphate (AMP)-activated protein kinase (AMPK) pathway which is followed by a persistent increase in autophagosome formation.
- NOD1 (Nucleotide-binding oligomerization domain-containing protein 1) up-regulates Autophagy (phenotype) (indirect).
  Evidence (PMID 19898471; Homo sapiens, HeLa cell): Autophagy is emerging as a crucial defense mechanism against bacteria, but the host intracellular sensors responsible for inducing autophagy in response to bacterial infection remain unknown. Here we demonstrated that the intracellular sensors Nod1 and Nod2 are critical for the autophagic response to invasive bacteria.
- NOD2 (Nucleotide-binding oligomerization domain-containing protein 2) up-regulates Autophagy (phenotype) (indirect).
  Evidence (PMID 19898471; Homo sapiens, HeLa cell): Autophagy is emerging as a crucial defense mechanism against bacteria, but the host intracellular sensors responsible for inducing autophagy in response to bacterial infection remain unknown. Here we demonstrated that the intracellular sensors Nod1 and Nod2 are critical for the autophagic response to invasive bacteria.
- TM9SF4 (Transmembrane 9 superfamily member 4) up-regulates Autophagy (phenotype) (indirect).
  Evidence (PMID 29125601; Homo sapiens): In the present study, we report a novel autophagy-related protein TM9SF4, which plays a functional role in the induction phase of autophagic process. Overexpression of TM9SF4 promoted autophagic flux in HEK293 cells.
- ULK1/Atg13/Fip200 (complex: ATG13, ULK1, RB1CC1) up-regulates Autophagy (phenotype) (indirect).
  Evidence (PMID 23863160; Homo sapiens): In mammals, two protein complexes, namely the ULK1/Atg13/FIP200 (200kDa focal adhesion kinase family-interacting protein) complex and the Beclin/Vps34 complex, function jointly to produce the phagophore membrane, the initial phase of autophagosome formation.
- Vps34 Complex I (complex: BECN1, ATG14, PIK3C3, PIK3R4) up-regulates Autophagy (phenotype) (indirect).
  Evidence (PMID 30397185): PtdIns3P recruits specific recognition modules that are common in protein-sorting pathways, such as autophagy and endocytic sorting. It is best characterized in two heterotetramers, complexes I and II. Complex I is composed of VPS34, VPS15, Beclin 1, and autophagy-related gene (ATG)14L, whereas complex II replaces ATG14L with UVRAG.  Complexes I and II are critical for early events in autophagy and endocytic sorting, respectively.
- Vps34 Complex II (complex: BECN1, PIK3C3, PIK3R4, UVRAG) up-regulates Autophagy (phenotype) (indirect).
  Evidence (PMID 30397185): PtdIns3P recruits specific recognition modules that are common in protein-sorting pathways, such as autophagy and endocytic sorting. It is best characterized in two heterotetramers, complexes I and II. Complex I is composed of VPS34, VPS15, Beclin 1, and autophagy-related gene (ATG)14L, whereas complex II replaces ATG14L with UVRAG.  Complexes I and II are critical for early events in autophagy and endocytic sorting, respectively.
- WDFY3 (WD repeat and FYVE domain-containing protein 3) up-regulates Autophagy (phenotype) (indirect).
  Evidence (PMID 22653340; Homo sapiens): ALFY is a large, scaffolding, multidomain protein implicated in the selective degradation of ubiquitinated protein aggregates by autophagy.
- mTORC1 (complex: MTOR, RPTOR, DEPTOR, AKT1S1, MLST8) down-regulates Autophagy (phenotype) (indirect).
  Evidence (PMID 23863160; Homo sapiens): Historically, it was known that autophagy was switched off when mTORC1 was active and that inhibition of mTORC1 was a potent autophagy inducer.